Automatic matches of the figure's words to Homo sapiens gene names (unchecked): SMO, GLI1, GLI2, CDH1, FAS

Caption: Hedgehog signalling pathway showing development of TNBC.
Paper: Therapeutic targets of triple-negative breast cancer: a review. Vinayak S Jamdade, et al. Br J Pharmacol. 2015 Sep;172(17):4228-4237. PMC4556464, F2
Pathway figure: Hedgehog signalling pathway showing development of TNBC
